MNXR137583: tetra-mycolyl-hexaarabinose-synthesis

Reaction: tetramycolyl-hexaarabinoside--tdm3--tdm4--tre---Mtb + 2 H2O = alpha,alpha-trehalose + trehalose-dimycolate--alpha-mycolate--ketomycolate-tdm3 + trehalose-dimycolate--alpha-mycolate--methoxymycolate-tdm4
Not balanced or not checked.
Compounds:
- tetramycolyl-hexaarabinoside--tdm3--tdm4--tre---Mtb (MNXM13021; seedM:cpd16997)
- H2O (WATER; mnx:WATER), H2O, charge 0, SMILES [H]O[H]
- alpha,alpha-trehalose (MNXM1364185; chebi:16551), C12H22O11, charge 0, SMILES OC[C@H]1O[C@H](O[C@H]2O[C@H](CO)[C@@H](O)[C@H](O)[C@H]2O)[C@H](O)[C@@H](O)[C@@H]1O
- trehalose-dimycolate--alpha-mycolate--ketomycolate-tdm3 (MNXM7830; seedM:cpd16980)
- trehalose-dimycolate--alpha-mycolate--methoxymycolate-tdm4 (MNXM7833; seedM:cpd16981)

The same reaction in each source database:
- ModelSEED rxn13542 (tetra-mycolyl-hexaarabinose-synthesis; TMHAS6): TRHL + trehalose-dimycolate--alpha-mycolate--ketomycolate-tdm3 + trehalose-dimycolate--alpha-mycolate--methoxymycolate-tdm4 = 2 H2O + tetramycolyl-hexaarabinoside--tdm3--tdm4--tre---Mtb
